Pathway: L-histidine biosynthesis
Organism: Beutenbergia cavernae (strain ATCC BAA-8 / DSM 12333 / CCUG 43141 / JCM 11478 / NBRC 16432 / NCIMB 13614 / HKI 0122)

Class: Amino-acid biosynthesis

Sub-pathway: L-histidine from 5-phospho-alpha-D-ribose 1-diphosphate
Step 2 of 9: Phosphoribosyl-ATP pyrophosphatase, gene hisE (Bcav_2053), UniProt C5C6A2, EC 3.6.1.31
  1-(5-phospho-beta-D-ribosyl)-ATP + H2O = 1-(5-phospho-beta-D-ribosyl)-5'-AMP + diphosphate + H(+) [RHEA:22828]
  Location: Cytoplasm
  Evidence for the pathway: by sequence model
Step 5 of 9: Imidazole glycerol phosphate synthase subunit HisF, gene hisF (Bcav_2235), UniProt C5BV99, EC 4.3.2.10
  5-[(5-phospho-1-deoxy-D-ribulos-1-ylimino)methylamino]-1-(5-phospho-beta-D-ribosyl)imidazole-4-carboxamide + L-glutamine = D-erythro-1-(imidazol-4-yl)glycerol 3-phosphate + 5-amino-1-(5-phospho-beta-D-ribosyl)imidazole-4-carboxamide + L-glutamate + H(+) [RHEA:24793]
  Location: Cytoplasm
  Function: IGPS catalyzes the conversion of PRFAR and glutamine to IGP, AICAR and glutamate. The HisF subunit catalyzes the cyclization activity that produces IGP and AICAR from PRFAR using the ammonia provided by the HisH subunit.
  Evidence for the pathway: by sequence model
